SIRPB1: pathway-derived functional interactions
Reactome functional interaction network. Organism: Homo sapiens.

SIRPB1 is functionally linked, without direction, to [same complex, shared input] TYROBP.